alpha-Terpinene (cpd06788) in ModelSEED biochemistry

formula C10H16, charge 0, mass 136.0; SMILES CC1=CC=C(C(C)C)CC1; InChIKey YHQGMYUVUMAZJR-UHFFFAOYSA-N

Synonyms: 1-Methyl-4-(1-methylethyl)-1,3-cyclohexadiene; 1-isopropyl-4-methyl-1,3-cyclohexadiene; 1-methyl-4-(propan-2-yl)cyclohexa-1,3-diene; Terpilene; p-Mentha-1,3-diene

KEGG C09898; MetaCyc CPD-8735; ChEBI 10334

Formed in:
- Geranyldiphosphate => PPi + alpha-Terpinene (rxn16816, EC 4.2.3.115)
- Neryl diphosphate => PPi + alpha-Terpinene (rxn21604)
Consumed in:
- H+ + alpha-Terpinene => alpha-terpinyl cation (rxn28182)
- 2 O2 + alpha-Terpinene + 2 reduced [NADPH--hemoprotein reductase] <=> 3 H2O + 2 H+ + Carvacrol + 2 oxidized [NADPH--hemoprotein reductase] (rxn56309)